Pathway: GMP biosynthesis via salvage pathway
Organism: Yersinia pestis bv. Antiqua (strain Nepal516)

Class: Purine metabolism

Sub-pathway: GMP from guanine
Step 1 of 1: Xanthine-guanine phosphoribosyltransferase, gene gpt (YPN_0868), UniProt Q1CLD0, EC 2.4.2.-, 2.4.2.22
  guanine + 5-phospho-alpha-D-ribose 1-diphosphate => GMP + diphosphate [RHEA:25424]
  xanthine + 5-phospho-alpha-D-ribose 1-diphosphate => XMP + diphosphate [RHEA:10800]
  hypoxanthine + 5-phospho-alpha-D-ribose 1-diphosphate => IMP + diphosphate [RHEA:17973]
  Cofactors: Mg(2+)
  Location: Cell inner membrane; Peripheral membrane protein
  Evidence for the pathway: by sequence model
